sulconazole
Homo sapiens, Comparative Toxicogenomics Database, MeSH C033308

Sulconazole results in increased expression of mRNA:
- ABCB1, CYP2B6, CYP3A4 (PMID 31312845)

Sulconazole results in decreased expression of mRNA:
- FASN, G6PC1, SCD (PMID 31312845)

Sulconazole affects the expression of mRNA:
- PCK1, THRSP (PMID 31312845)

Sulconazole results in increased activity of protein:
- NR1I2 (PMID 31312845)

Sulconazole affects the localization of protein mutant form:
- NR1I3 (PMID 31312845)

Sulconazole binds to protein:
- NR1I3 (PMID 31312845)

Interactions in context:
- [sulconazole co-treated with NR1I3 protein alternative form] results in increased expression of CYP2B6 mRNA (PMID 31312845)
- [sulconazole co-treated with NR1I3 protein mutant form] results in increased expression of CYP2B6 mRNA (PMID 31312845)
- [sulconazole results in increased activity of NR1I2 protein] which results in increased expression of CYP3A4 mRNA (PMID 31312845)
- sulconazole inhibits the reaction [GSTP1 protein results in increased metabolism of 1-chloro-2,4-dinitrobenzene-glutathione conjugate] (PMID 23769903)
- sulconazole promotes the reaction [MED1 protein binds to NR1I3 protein alternative form] (PMID 31312845)
- sulconazole binds to and results in increased activity of NR1I3 protein alternative form (PMID 31312845)
- sulconazole inhibits the reaction [ethyl (5-(diethylglycyl)-10,11-dihydro-5H-dibenzo(b,f)azepin-3-yl)carbamate results in decreased activity of NR1I3 protein] (PMID 31312845)
- sulconazole inhibits the reaction [SLC22A2 protein results in increased uptake of 4-(4-dimethylaminostyryl)-1-methylpyridinium] (PMID 21599003)
